An enzyme

Reaction
3 S-adenosyl-L-methionine + [fructose-bisphosphate aldolase]-L-lysine = 3 S-adenosyl-L-homocysteine + [fructose-bisphosphate aldolase]-N6,N6,N6-trimethyl-L-lysine

Substrates
S-adenosyl-L-methionine; [fructose-bisphosphate aldolase]-L-lysine

Products
S-adenosyl-L-homocysteine; [fructose-bisphosphate aldolase]-N6,N6,N6-trimethyl-L-lysine

The enzyme described above: [fructose-bisphosphate aldolase]-lysine N-methyltransferase
EC 2.1.1.259
Class: Transferases > Transferring one-carbon groups > Methyltransferases
Systematic name: S-adenosyl-L-methionine:[fructose-bisphosphate aldolase]-lysine N6-methyltransferase
Also called: rubisco methyltransferase; ribulose-bisphosphate-carboxylase/oxygenase N-methyltransferase; ribulose-1,5-bisphosphate carboxylase/oxygenase large subunit epsilonN-methyltransferase; S-adenosyl-L-methionine:[3-phospho-D-glycerate-carboxy-lyase (dimerizing)]-lysine 6-N-methyltransferase

Comment
The enzyme methylates a conserved lysine in the C-terminal part of higher plant fructose-bisphosphate aldolase (EC 4.1.2.13). The enzyme from pea (Pisum sativum) also methylates Lys-14 in the large subunits of hexadecameric higher plant ribulose-bisphosphate-carboxylase (EC 4.1.1.39) [2], but that from Arabidopsis thaliana does not.

Orthologs
[ribulose-bisphosphate carboxylase]/[fructose-bisphosphate aldolase]-lysine N-methyltransferase (RBCMT, K00592): Arabidopsis LSMT-L

History
EC 2.1.1.259 created 2012

References
Magnani R et al. Polypeptide substrate specificity of PsLSMT. A set domain protein methyltransferase. J Biol Chem 282:27857-64 (2007) PMID:17635932
Mininno M et al. Characterization of chloroplastic fructose 1,6-bisphosphate aldolases as lysine-methylated proteins in plants. J Biol Chem 287:21034-44 (2012) PMID:22547063
